Organism: Homo sapiens
Source: OmniPath curated transcription factor targets

Targets, with the resources that list them (23):
- ANKRD1 (ankyrin repeat domain 1): CollecTRI, DoRothEA, ExTRI, GEREDB, SIGNOR, TRRUST; PMID 15826945, 19299913
- ASNS (asparagine synthetase (glutamine-hydrolyzing)): CollecTRI, DoRothEA, DoRothEA-A, ExTRI, GEREDB, GOA, HTRI, HTRIdb, NTNU.Curated, Pavlidis2021, SIGNOR, TRRUST; PMID 16164412, 18940792, 22955275
- ATF2 (activating transcription factor 2): CollecTRI, DoRothEA, ExTRI, KEGG, TRRUST; PMID 16164412, 18396163
- ATF5 (activating transcription factor 5): CollecTRI, DoRothEA, TRRUST; PMID 16164412
- ATG5 (autophagy related 5): CollecTRI, DoRothEA, TRRUST; PMID 20038797
- CDK2 (cyclin dependent kinase 2): CollecTRI, DoRothEA, TRRUST; PMID 20017906
- CEBPA (CCAAT enhancer binding protein alpha): CollecTRI, DoRothEA, GEREDB, SIGNOR, TRRUST; PMID 11050169, 21983012, 7588595
- CEBPB (CCAAT enhancer binding protein beta): CollecTRI, SIGNOR; PMID 7588595
- CXCL8 (C-X-C motif chemokine ligand 8): CollecTRI, CytReg, DoRothEA, DoRothEA-A, ExTRI, HTRI, HTRIdb, TRRUST; PMID 15659384, 15688424, 17197543, 17709599, 18772138, 18850010, 21471847, 22031759
- GIT1 (GIT ArfGAP 1): CollecTRI, DoRothEA, HTRI, HTRIdb; PMID 18940792
- IL6 (interleukin 6): CollecTRI, CytReg, DoRothEA, ExTRI, GEREDB, TRRUST; PMID 11429163, 12706815, 15688424, 19782405
- MAP1LC3B (microtubule associated protein 1 light chain 3 beta): CollecTRI, DoRothEA, TRRUST; PMID 20038797
- MCL1 (MCL1 apoptosis regulator, BCL2 family member): CollecTRI, DoRothEA, TRRUST; PMID 22253918
- NOS3 (nitric oxide synthase 3): CollecTRI, DoRothEA, ExTRI, TRRUST; PMID 22265908
- PPP1R15A (protein phosphatase 1 regulatory subunit 15A): CollecTRI, GEREDB, SIGNOR; PMID 15601821, 17652152, 31226023
- RTN3 (reticulon 3): CollecTRI, DoRothEA, GEREDB, TRRUST; PMID 17191123
- SIRT1 (sirtuin 1): CollecTRI, DoRothEA, TRRUST; PMID 21801305
- SIRT2 (sirtuin 2): CollecTRI, DoRothEA, TRRUST; PMID 21801305
- SLC38A2 (solute carrier family 38 member 2): CollecTRI, DoRothEA, HTRI, HTRIdb; PMID 18940792
- TF (transferrin): CollecTRI, DoRothEA, ExTRI, GEREDB, TRRUST; PMID 12939601
- TNFRSF10B (TNF receptor superfamily member 10b): CollecTRI, DoRothEA, DoRothEA-A, ExTRI, GEREDB, HTRI, HTRIdb, NTNU.Curated, ORegAnno, PAZAR, TRRUST; PMID 15322075, 15994939, 17273769, 18172319, 18593935, 18794136, 20157774, 20837473 and 5 more
- TRIB3 (tribbles pseudokinase 3): ARACNe-GTEx, CollecTRI, DoRothEA, ExTRI, GEREDB, GOA, SIGNOR, TRRUST; PMID 15775988, 16949670, 18940792, 19164449, 19566842, 21068199
- VEGFA (vascular endothelial growth factor A): ARACNe-GTEx, CollecTRI, DoRothEA, HTRI, HTRIdb; PMID 18940792

Transcription factor: DDIT3 (DNA damage inducible transcript 3)
